Regulon: His_leader regulon
Species: Thermotoga lettingae TMO
Database: RegPrecise 3
Biological process: Histidine biosynthesis
Regulator family: RF00514
Regulog: His_leader - Thermotogales
Regulator type: RNA regulatory element
Size: 3 genes in 1 operons
Method: comparative genomics reconstruction; positions are relative to the first gene's start codon

Regulated operons:
- hisJ-hisM-hisJ. Element: TTACAACAGAGGCAG... at -130 (score 28.9). Genes: hisJ (Tlet_0482): Histidine ABC transporter, periplasmic binding protein; hisM (Tlet_0483): Histidine ABC transporter, permease protein; hisJ (Tlet_0484): Histidine ABC transporter, ATP-binding protein (TC 3.A.1.3.2).
